Tetrahydrobiopterin in Plasmodium knowlesi strain H
Subsystem of iAM_Pk459, a genome-scale metabolic model of Plasmodium knowlesi strain H. It holds 3 reactions and 2 genes.
The model file names no subsystems; reactions are grouped by the subsystem or pathway that their identifiers have in BiGG, VMH, KEGG or MetaCyc, so a group may be only a fragment of its pathway.

1. 6-pyruvoyltetrahydropterin synthase (PTHPS), EC 4.2.3.12
   2-Amino-4-hydroxy-6-(erythro-1,2,3-trihydroxypropyl)dihydropteridine triphosphate → 6-Pyruvoyl-5,6,7,8-tetrahydropterin + Inorganic triphosphate  (cytosol)
   Genes: PKNH_1121800

2. Sepiapterin reductase (SPR), EC 1.1.1.153
   6-Pyruvoyl-5,6,7,8-tetrahydropterin + 2 H+ + 2 NADPH → 2 NADP+ + Tetrahydrobiopterin  (cytosol)

3. Tetrahydrobiopterin-4a-carbinolamine dehydratase (THBPT4ACAMDASE)
   Tetrahydrobiopterin-4a-carbinolamine → 6,7-Dihydrobiopterin + H2O  (cytosol)
   Genes: PKNH_0905900